Regulated entity: AICDA
Type: protein
Organism: Homo sapiens
Identifier: Q9GZX7
Protein name: Single-stranded DNA cytosine deaminase

Curated causal relations that act on it:
FBXW11 (F-box/WD repeat-containing protein 11) destabilizes AICDA by binding.
  Evidence (PMID 31092637; Homo sapiens, HEK-293 cell): Further analysis indicated that CUL7 mediated AID ubiquitination by forming a complex with FBXW11. In a CUL7 fl/fl CD19 cre+ mouse model, we demonstrated that CUL7 knockout significantly enhanced AID protein levels in B cells in the germinal center and increased both the IgG1 and IgA class switching. Collectively, our results reveal a subtle regulation mechanism for tightly controlling AID protein levels. F-box proteins are components of SCF ubiquitin-ligase complexes that contain Skp1, CUL1, or CUL7, and an F-box protein

Cullin 7-RBX1-Skp1 (complex: RBX1, SKP1, CUL7) destabilizes AICDA by ubiquitination.
  Evidence (PMID 31092637; Homo sapiens, HEK-293 cell): Further analysis indicated that CUL7 mediated AID ubiquitination by forming a complex with FBXW11. In a CUL7 fl/fl CD19 cre+ mouse model, we demonstrated that CUL7 knockout significantly enhanced AID protein levels in B cells in the germinal center and increased both the IgG1 and IgA class switching. Collectively, our results reveal a subtle regulation mechanism for tightly controlling AID protein levels. F-box proteins are components of SCF ubiquitin-ligase complexes that contain Skp1, CUL1, or CUL7, and an F-box protein

PRKACA (cAMP-dependent protein kinase catalytic subunit alpha) acts, with unknown effect, on AICDA by phosphorylation at Thr27 (WAKGRREtYLCYVVK), Ser38 (YVVKRRDsATSFSLD).
  Evidence (PMID 18417471; Homo sapiens): We have found using sf9 insect cells to overexpress human gst-aid that a small fraction of the enzyme is phosphorylated at ser38 and thr27 and at two residues not reported previously, ser41 and ser43